Caption: Model for the control of proliferation by the Ste11 vegetative pathway.
Paper: The MAPKKK Ste11 regulates vegetative growth through a kinase cascade of shared signaling components. Bee Na Lee, et al. Proc Natl Acad Sci U S A. 1999 Oct 26;96(22):12679-12684. PMC23046, F5
Pathway figure: Model for the control of proliferation by the Ste11 vegetative pathway
